Pathway: UMP biosynthesis via de novo pathway
Organism: Lactococcus lactis subsp. cremoris (strain SK11)

Class: Pyrimidine metabolism

Sub-pathway: (S)-dihydroorotate from bicarbonate
Step 1 of 3: Carbamoyl phosphate synthase large chain, gene carB (LACR_1498), UniProt Q02YG5, EC 6.3.4.16, 6.3.5.5
  hydrogencarbonate + L-glutamine + 2 ATP + H2O = carbamoyl phosphate + L-glutamate + 2 ADP + phosphate + 2 H(+) [RHEA:18633]
  hydrogencarbonate + NH4(+) + 2 ATP = carbamoyl phosphate + 2 ADP + phosphate + 2 H(+) [RHEA:18029]
  Cofactors: Mg(2+), Mn(2+)
  Function: Large subunit of the glutamine-dependent carbamoyl phosphate synthetase (CPSase). CPSase catalyzes the formation of carbamoyl phosphate from the ammonia moiety of glutamine, carbonate, and phosphate donated by ATP, constituting the first step of 2 biosynthetic pathways, one leading to arginine and/or urea and the other to pyrimidine nucleotides. The large subunit (synthetase) binds the substrates ammonia (free or transferred from glutamine from the small subunit), hydrogencarbonate and ATP and carries out an ATP-coupled ligase reaction, activating hydrogencarbonate by forming carboxy phosphate which reacts with ammonia to form carbamoyl phosphate.
  Evidence for the pathway: by sequence model
Step 2 of 3: Aspartate carbamoyltransferase catalytic subunit, gene pyrB (LACR_1710), UniProt Q02XW6, EC 2.1.3.2
  carbamoyl phosphate + L-aspartate = N-carbamoyl-L-aspartate + phosphate + H(+) [RHEA:20013]
  Function: Catalyzes the condensation of carbamoyl phosphate and aspartate to form carbamoyl aspartate and inorganic phosphate, the committed step in the de novo pyrimidine nucleotide biosynthesis pathway.
  Evidence for the pathway: by sequence model

Sub-pathway: orotate from (S)-dihydroorotate (NAD(+) route)
Step 1 of 1: Dihydroorotate dehydrogenase B (NAD(+)), electron transfer subunit, gene pyrK (LACR_1470), UniProt Q02YJ2
  Cofactors: [2Fe-2S] cluster, FAD
  Function: Responsible for channeling the electrons from the oxidation of dihydroorotate from the FMN redox center in the PyrD type B subunit to the ultimate electron acceptor NAD(+).
  Evidence for the pathway: by sequence model

Sub-pathway: UMP from orotate
Step 1 of 2: Orotate phosphoribosyltransferase, gene pyrE (LACR_1159), UniProt Q02ZC9, EC 2.4.2.10
  orotidine 5'-phosphate + diphosphate = orotate + 5-phospho-alpha-D-ribose 1-diphosphate [RHEA:10380]
  Cofactors: Mg(2+)
  Evidence for the pathway: by sequence model
Step 2 of 2: Orotidine 5'-phosphate decarboxylase, gene pyrF (LACR_1468), UniProt Q02YJ4, EC 4.1.1.23
  orotidine 5'-phosphate + H(+) = UMP + CO2 [RHEA:11596]
  Evidence for the pathway: by sequence model
